Eprs: innate immunity interactions
Curated in InnateDB. Organism: Mus musculus.

Eed physically associates with Eprs (physical association). coimmunoprecipitation, stem cell, embryo, PMID 24457600